Organism: Shewanella frigidimarina NCIMB 400
Source: RegPrecise 3
Regulator type: Transcription factor
Regulation mode: activator
Size: 2 genes in 1 operons
Method: comparative genomics reconstruction; positions are relative to the first gene's start codon

Regulated operons:
- cadA-lspA. Site: ACTCTATAGTGACTATAGAGA at -61 (score 5.8). Genes: cadA (Sfri_3462): Lead, cadmium, zinc and mercury transporting ATPase (EC 3.6.3.3); lspA (Sfri_3463): Lipoprotein signal peptidase (EC 3.4.23.36).

Regulon: CadR-PbrR regulon
Biological process: Lead resistance; Cadmium resistance
Effector: Lead ion, (Pb2+); Cadmium, ion (Cd2+)
Regulator family: MerR
Regulator locus tag: Sfri_3461
Regulog: CadR-PbrR - Shewanellaceae
